Organism: Homo sapiens
Source: HGNC, mainclass

Members (4):
GLRA1, GLRA2, GLRA3, GLRB

Category: Glycine receptors